A compound

Properties
  Formula: C12H20O2
  Exact mass: 196.1463
  Mol weight: 196.29

Reactions
  Acetyl-CoA + (+)-Borneol <=> CoA + this compound (R08532, EC 2.3.1.69)

Classification
  Lipids > PR  Prenol lipids > PR01 Isoprenoids > PR0102 C10 isoprenoids (monoterpenes) > PR010212 Bicyclic monoterpenoids
  Phytochemical compounds > Terpenoids > Monoterpenoids (C10) > Cyclic monoterpenes

Name of this compound: Bornyl acetate
KEGG compound C11338
Also called: (1R,2S,4R)-(+)-Bornyl acetate

Comment
  Same as: D09740

Cross-references
  CAS: 20347-65-3
  PubChem: 13513
  ChEBI: 3151
  LIPIDMAPS: LMPR0102120020
  KNApSAcK: C00000842
  NIKKAJI: J94.952C
